Regulon: Rex regulon
Organism: Desulfovibrio desulfuricans G20
Source: RegPrecise 3
Regulator type: Transcription factor
Regulation mode: repressor
Size: 52 genes in 18 operons
Method: comparative genomics reconstruction; positions are relative to the first gene's start codon
Biological process: Energy metabolism
Effector: NADH
Regulator family: Rex
Regulator locus tag: Dde_2702
Regulog: Rex - Desulfovibrionales

Regulated operons:
- atpF1-atpF2-atpH-atpA-atpG-atpD-atpC. Sites: TTCAGGAAATTTTTCACAAG at -121 (score 5); TTTGAGCTTAAATTCACAAC at -38 (score 4.9). Genes: atpF1 (Dde_0990): ATP synthase B' chain (EC 3.6.3.14); atpF2 (Dde_0989): ATP synthase F0, B subunit; atpH (Dde_0988): ATP synthase delta chain (EC 3.6.3.14); atpA (Dde_0987): ATP synthase alpha chain (EC 3.6.3.14); atpG (Dde_0986): ATP synthase gamma chain (EC 3.6.3.14); atpD (Dde_0985): ATP synthase beta chain (EC 3.6.3.14); atpC (Dde_0984): ATP synthase epsilon chain (EC 3.6.3.14).
- dsrA-dsrB-dsrD. Site: TTTGTCCAAAAAATCACGTA at -153 (score 4.2). Genes: dsrA (Dde_0526): Sulfite reductase alpha subunit (EC 1.8.99.1); dsrB (Dde_0527): Sulfite reductase beta subunit (EC 1.8.99.1); dsrD (Dde_0528): Dissimilatory sulfite reductase D.
- qrcA-qrcB-qrcC-qrcD. Site: TTCGTGAATTTTTTCACCTT at -110 (score 5). Genes: qrcA (Dde_2932): cytochrome c class III family protein; qrcB (Dde_2933): molybdopterin oxidoreductase, molybdopterin-binding subunit, putative; qrcC (Dde_2934): molybdopterin oxidoreductase, iron-sulfur cluster-binding subunit, putative; qrcD (Dde_2935): molybdopterin oxidoreductase, transmembrane subunit, putative.
- ppaC. Site: ATTGTGCTATTTGGCACAAA at -78 (score 5.2). Genes: ppaC (Dde_1778): Manganese-dependent inorganic pyrophosphatase (EC 3.6.1.1).
- hysB-hysA. Site: TTTGTAAAACTGTGCACAGG at -48 (score 4.2). Genes: hysB (Dde_2134): periplasmic [NiFeSe] hydrogenase, small subunit; hysA (Dde_2135): periplasmic [NiFeSe] hydrogenase, large subunit, selenocysteine-containing.
- sat. Site: TTTGCTAAAAATTTCACAAG at -149 (score 5.5). Genes: sat (Dde_2265): Sulfate adenylyltransferase, dissimilatory-type (EC 2.7.7.4).
- hupB. Site: CTTGAGAAAAAAATCTCAAA at -106 (score 4.8). Genes: hupB (Dde_2058): DNA-binding protein HU-beta (hupB).
- Dde_1591-Dde_1590. Site: ATTGTGCATTATTTAACTAG at -83 (score 4.9). Genes: Dde_1591: metal dependent phosphohydrolase; Dde_1590: Glycosyl transferase, family 2.
- Dde_1140. Site: CATGTGAAATTTTTCCCGAA at -107 (score 4.5). Genes: Dde_1140: MgtC/SapB transporter.
- Dde_0552. Site: CTTGGGAAATTTTGCACAAC at -33 (score 5.3). Genes: Dde_0552: hypothetical protein.
- apsB-apsA-qmoA-qmoB-qmoC-Dde_1114. Site: TTTGTTAAATATCTCACAAG at -188 (score 5.6). Genes: apsB (Dde_1109): Adenylylsulfate reductase beta-subunit (EC 1.8.99.2); apsA (Dde_1110): Adenylylsulfate reductase alpha-subunit (EC 1.8.99.2); qmoA (Dde_1111): quinone-interacting membrane-bound oxidoreductase complex subunit A; qmoB (Dde_1112): quinone-interacting membrane-bound oxidoreductase complex subunit B; qmoC (Dde_1113): quinone-interacting membrane-bound oxidoreductase complex subunit C; Dde_1114: hypothetical protein.
- phsA-phsB. Site: ATTGTGCTTTTTTGCACAAT at -114 (score 5.2). Genes: phsA (Dde_1076): thiosulfate reductase, putative; phsB (Dde_1075): thiosulfate reductase, iron-sulfur binding subunit.
- dhcA-rnfC-rnfD-rnfG-rnfE-rnfA-rnfB-Dde_0587. Site: TATGTGAAAAATTTAATTAG at -226 (score 4.4). Genes: dhcA (Dde_0580): Decaheme cytochrome c associated with Rnf complex; rnfC (Dde_0581): Electron transport complex protein RnfC; rnfD (Dde_0582): Electron transport complex protein RnfD; rnfG (Dde_0583): Electron transport complex protein RnfG; rnfE (Dde_0584): Electron transport complex protein RnfE; rnfA (Dde_0585): Electron transport complex protein RnfA; rnfB (Dde_0586): Electron transport complex protein RnfB; Dde_0587: ApbE family lipoprotein.
- rex. Site: CTCGTTATTTATTTCACATT at -48 (score 5). Genes: rex (Dde_2702): Redox-sensing transcriptional repressor Rex.
- atpI1-atpI2-atpB-atpE. Sites: CTTGTGAAAAATTTCTAAAA at -151 (score 4.8); CTTGTGAAGGAATGCACGAA at -68 (score 4.1). Genes: atpI1 (Dde_2698): ATP synthase protein I; atpI2 (Dde_2699): ATP synthase protein I2; atpB (Dde_2700): ATP synthase A chain (EC 3.6.3.14); atpE (Dde_2701): ATP synthase C chain (EC 3.6.3.14).
- adk. Site: TTCGTGAAATAAATGACAAG at -12 (score 5.1). Genes: adk (Dde_2028): Adenylate kinase (EC 2.7.4.3).
- Dde_2506. Site: TACGTTAAAAAAATCACAAT at -145 (score 4.7). Genes: Dde_2506: Sulfate transporter family protein.
- Dde_2270-dsrM-dsrK-dsrJ-dsrO-dsrP. Site: TATGTGAAAAAAATAATTAT at -167 (score 4). Genes: Dde_2270: hypothetical protein; dsrM (Dde_2271): Sulfite reduction-associated complex DsrMKJOP protein DsrM (= HmeC); dsrK (Dde_2272): Sulfite reduction-associated complex DsrMKJOP protein DsrK (=HmeD); dsrJ (Dde_2273): Sulfite reduction-associated complex DsrMKJOP multiheme protein DsrJ (=HmeF); dsrO (Dde_2274): Sulfite reduction-associated complex DsrMKJOP iron-sulfur protein DsrO (=HmeA); dsrP (Dde_2275): Sulfite reduction-associated complex DsrMKJOP protein DsrP (= HmeB).
